RPS16B (SGD:S000002241)
GO-CAM causal activity model. Organism: Saccharomyces cerevisiae S288C.

Annotated activities:
- RPS16B acts in maturation of SSU-rRNA from tricistronic rRNA transcript (SSU-rRNA, 5.8S rRNA, LSU-rRNA) [PMID 16246728]
- RPS16B has structural constituent of ribosome [PMID 9559554]
Other statements:
- RPS16B (part of cytosolic small ribosomal subunit) [PMID 9559554]